Regulon: ZntR regulon
Species: Aeromonas salmonicida subsp. salmonicida A449
Database: RegPrecise 3
Biological process: Zinc resistance
Effector: Zinc ion, (Zn2+)
Regulator family: MerR
Regulator locus tag: ASA_3450
Regulog: ZntR - Psychromonadaceae/Aeromonadales
Regulator type: Transcription factor
Regulation mode: activator
Size: 1 genes in 1 operons
Method: comparative genomics reconstruction; positions are relative to the first gene's start codon

Regulated operons:
Operon zntA
  Site: ACCTTGGACTTAACACCAAGGT at -84 (score 6.3)
  zntA (ASA_0629): Lead, cadmium, zinc and mercury transporting ATPase (EC 3.6.3.3) (EC 3.6.3.5)
